MNXR102064: Nitrite Reductase (Ubiquinole-8, periplasm)

Reaction: nitrite [side 1] + 3 ubiquinol-8 [side 2] + 2 H(+) [side 2] = 3 ubiquinone-8 [side 2] + NH4(+) [side 1] + 2 H2O [side 1]
Mass and charge balanced. Transport between compartments.
Compounds:
- nitrite (MNXM107; chebi:16301), NO2, charge -1, SMILES O=N[O-]
- ubiquinol-8 (MNXM191; chebi:61682), C49H76O4, charge 0, SMILES COC1=C(O)C(C)=C(C/C=C(\C)CC/C=C(\C)CC/C=C(\C)CC/C=C(\C)CC/C=C(\C)CC/C=C(\C)CC/C=C(\C)CCC=C(C)C)C(O)=C1OC
- H(+) (MNXM1; mnx:PROTON), H, charge 1, SMILES [H+]
- ubiquinone-8 (MNXM1368798; chebi:61683), C49H74O4, charge 0, SMILES COC1=C(OC)C(=O)C(C/C=C(\C)CC/C=C(\C)CC/C=C(\C)CC/C=C(\C)CC/C=C(\C)CC/C=C(\C)CC/C=C(\C)CCC=C(C)C)=C(C)C1=O
- NH4(+) (MNXM729302; chebi:28938), H4N, charge 1, SMILES [H][N+]([H])([H])[H]
- H2O (WATER; mnx:WATER), H2O, charge 0, SMILES [H]O[H]

The same reaction in each source database:
- BiGG NTRIR3pp (Nitrite Reductase (Ubiquinole-8, periplasm)): 3 Ubiquinone-8 [cytosol] + 2 H2O H2O [periplasm] + Ammonium [periplasm] = 3 Ubiquinol-8 [cytosol] + 2 H+ [periplasm] + Nitrite [periplasm]
- Rhea 29155: 3 ubiquinol-8(in) + nitrite(out) + 2 H(+)(out) = 3 ubiquinone-8(in) + NH4(+)(out) + 2 H2O(out)
- ModelSEED rxn09018 (nitrite Reductase (Ubiquinole-8, periplasm); Nitrite reductase (Ubiquinol-8); nitrite Reductase (Ubiquinole-8)): H+ [inside] + Nitrite [inside] + 3 Ubiquinol-8 [outside] = 2 H2O [inside] + NH3 [inside] + 3 Ubiquinone-8 [outside]
- ModelSEED rxn30504 (Nitrite reductase (Ubiquinol-8); NTRED3; nitrite Reductase (Ubiquinole-8)): H+ [inside] + Nitrite [inside] + 3 Ubiquinol-8 [outside] = 2 H2O [inside] + NH3 [inside] + 3 Ubiquinone-8 [outside]
- VMH NO2rPuq: 2 h [extracellular] + 3 Ubiquinol-8 [cytosol] + Nitrite [extracellular] => 2 Water [extracellular] + 3 Ubiquinone-8 [cytosol] + Ammonium [extracellular]
- VMH NO2rPuqpp: 2 h [periplasm] + 3 Ubiquinol-8 [cytosol] + Nitrite [periplasm] => 2 Water [periplasm] + 3 Ubiquinone-8 [cytosol] + Ammonium [periplasm]
